Nitrogen metabolism in an organism that the file does not name
Subsystem of OptFlux repository model iVW583, a genome-scale metabolic model of an organism that the file does not name. It holds 23 reactions and 19 genes.

1. nitrate reductase (413), EC 1.7.99.4
   MKH2 + NO3 → 2 H + MK + NO2  (cytoplasm)
   Genes: Contig1641.orf1

2. nitrite reductase (411), EC 1.7.1.4
   3 NADH + NO2 → 3 NAD + NH3  (cytoplasm)
   Genes: Contig1502.orf4

3. ferredoxin-nitrite reductase (412), EC 1.7.7.1
   6 FERO + NO2 → 6 FERI + NH3  (cytoplasm)
   Genes: Contig1839.orf2

4. nitrate reductase (414), EC 1.7.99.4
   MKH2 + NO3 → 2 H + MK + NO2  (cytoplasm)
   Genes: Contig1929.orf3

5. asparaginase (415), EC 3.5.1.1
   ASN → ASP + NH3  (cytoplasm)
   Genes: Contig1593.orf4

6. aspartate ammonia-lyase (416), EC 4.3.1.1
   ASP ⇌ FUM + NH3  (cytoplasm)
   Genes: Contig964.orf1

7. aspartate ammonia-lyase (417), EC 4.3.1.1
   ASP ⇌ FUM + NH3  (cytoplasm)
   Genes: Contig1928.orf8

8. histidine ammonia-lyase (418), EC 4.3.1.3
   HIS → NH3 + UROCANATE  (cytoplasm)
   Genes: Contig1057.orf2

9. histidine ammonia-lyase (419), EC 4.3.1.3
   HIS → NH3 + UROCANATE  (cytoplasm)
   Genes: Contig1993.orf2

10. cystathionine gamma-lyase (421), EC 4.4.1.1
   LLCT ⇌ CYS + NH3 + OBUT  (cytoplasm)
   Genes: Contig1969.orf9

11. cystathionine gamma-lyase (420), EC 4.4.1.1
   CYS → H2S + NH3 + PYR  (cytoplasm)
   Genes: Contig1969.orf9

12. cystathionine gamma-lyase (422), EC 4.4.1.1
   CYS ⇌ H2S + NH3 + PYR  (cytoplasm)
   Genes: Contig2006.orf9

13. cystathionine gamma-lyase (424), EC 4.4.1.1
   CYS ⇌ H2S + NH3 + PYR  (cytoplasm)
   Genes: Contig1553.orf4

14. cystathionine gamma-lyase (426), EC 4.4.1.1
   CYS ⇌ H2S + NH3 + PYR  (cytoplasm)
   Genes: Contig1854.orf5

15. cystathionine gamma-lyase (423), EC 4.4.1.1
   LLCT → CYS + NH3 + OBUT  (cytoplasm)
   Genes: Contig2006.orf9

16. cystathionine gamma-lyase (425), EC 4.4.1.1
   LLCT → CYS + NH3 + OBUT  (cytoplasm)
   Genes: Contig1553.orf4

17. cystathionine gamma-lyase (427), EC 4.4.1.1
   LLCT → CYS + NH3 + OBUT  (cytoplasm)
   Genes: Contig1854.orf5

18. glutamate synthase (408), EC 1.4.1.13
   AKG + GLN + NADH ⇌ 2 GLU + NAD  (cytoplasm)
   Genes: Contig1468.orf2

19. glutamate synthase (409), EC 1.4.1.13
   AKG + GLN + NADH ⇌ 2 GLU + NAD  (cytoplasm)
   Genes: Contig2024.orf3

20. glutamate synthase (410), EC 1.4.1.13
   AKG + GLN + NADH ⇌ 2 GLU + NAD  (cytoplasm)
   Genes: Contig1468.orf1

21. glutamine synthetase (428), EC 6.3.1.2
   ATP + GLU + NH3 → ADP + GLN + PI  (cytoplasm)
   Genes: Contig583.orf1

22. glutamine synthetase (429), EC 6.3.1.2
   ATP + GLU + NH3 → ADP + GLN + PI  (cytoplasm)
   Genes: Contig2039.orf2

23. glutamine synthetase (430), EC 6.3.1.2
   ATP + GLU + NH3 → ADP + GLN + PI  (cytoplasm)
   Genes: Contig2149.orf3